Reaction: ATP + CoA + Crotonobetaine = ADP + crotonobetainyl-CoA + phosphate
Not balanced or not checked.
Compounds:
- ATP (MNXM3; chebi:30616), C10H12N5O13P3, charge -4, SMILES NC1=NC=NC2=C1N=CN2[C@@H]1O[C@H](COP(=O)([O-])OP(=O)([O-])OP(=O)([O-])[O-])[C@@H](O)[C@H]1O
- CoA (MNXM727276; chebi:57287), C21H32N7O16P3S, charge -4, SMILES CC(C)(COP(=O)([O-])OP(=O)([O-])OC[C@H]1O[C@@H](N2C=NC3=C2N=CN=C3N)[C@H](O)[C@@H]1OP(=O)([O-])[O-])[C@@H](O)C(=O)NCCC(=O)NCCS
- Crotonobetaine (MNXM730037; biggM:ctbt)
- ADP (MNXM40333; chebi:456216), C10H12N5O10P2, charge -3, SMILES NC1=NC=NC2=C1N=CN2[C@@H]1O[C@H](COP(=O)([O-])OP(=O)([O-])[O-])[C@@H](O)[C@H]1O
- crotonobetainyl-CoA (MNXM732837; chebi:60933), C28H44N8O17P3S, charge -3, SMILES CC(C)(COP(=O)([O-])OP(=O)([O-])OC[C@H]1O[C@@H](N2C=NC3=C2N=CN=C3N)[C@H](O)[C@@H]1OP(=O)([O-])[O-])[C@@H](O)C(=O)NCCC(=O)NCCSC(=O)/C=C/C[N+](C)(C)C
- phosphate (MNXM9; chebi:43474), HO4P, charge -2, SMILES [H]OP(=O)([O-])[O-]

The same reaction in each source database:
- BiGG: ADP C10H12N5O10P2 + Crotonobetainyl-CoA + Phosphate = ATP C10H12N5O13P3 + Coenzyme A + Crotonobetaine

Names: Crotonobetaine-CoA Ligase

Source identifiers: BiGG CTBTCAL2
MetaNetX MNXR96937
